MNXR157874: Metabolism (Formation/Degradation) of GlyLysCys

Reaction: L-lysine + glycine + L-cysteine = Glycyl-Lysyl-Cysteine + 2 H2O
Mass and charge balanced.

The same reaction in each source database:
- BiGG GLYLYSCYSr (Metabolism (Formation/Degradation) of GlyLysCys): L-Cysteine + Glycine + L-Lysine = 2 H2O H2O + Glycyl-Lysyl-Cysteine
- VMH GLYLYSCYSr: 2 Water + Glycyl-Lysyl-Cysteine => L-cysteine + Glycine + L-lysine
